Curated chemical-gene interactions, Comparative Toxicogenomics Database
Organism: Homo sapiens

Interactions in context:
- the compound inhibits the reaction [ABCB1 protein results in increased uptake of Digoxin] (PMID 16904803)
- [4-cymene co-treated with the compound co-treated with gamma-terpinene co-treated with cuminol] results in increased activity of AHR protein (PMID 29191726)

Compound: beta-pinene (MeSH C010789)
